F420H2 dehydrogenase subunit H
KEGG ortholog K22163
Symbol: fpoH
EC: 1.5.98.3

## Functional classification
KEGG Orthology (KO) > Not Included in Pathway or Brite > Unclassified: metabolism > Enzymes with EC numbers
Enzymes > 1. Oxidoreductases > 1.5  Acting on the CH-NH group of donors > 1.5.98  With other, known, physiological acceptors > 1.5.98.3  coenzyme F420:methanophenazine dehydrogenase

## Cross-references
COG: COG1005
TC: 3.D.9.1

## References
Baumer S et al. The F420H2 dehydrogenase from Methanosarcina mazei is a Redox-driven proton pump closely related to NADH dehydrogenases. J Biol Chem 275:17968-73 (2000) doi:10.1074/jbc.M000650200
